Organism: Homo sapiens
Category: Metabolic

Summary
Metabolites of sildenafil are predicted with biotransformer.

Proteins
Cytochrome P450 3A4 (CYP3A4, P08684)

Compounds and other labels in the diagram
Liver; Mifepristone

References
PMID 35536252, PMID 11181494, PMID 3460094, PMID 3267210

Pathway: Mifepristone Predicted Metabolism Pathway (SMP0174663)